Type I IFN innate immune response to adenovirus-mediated IFNG gene transfer contributes to the regression of cutaneous lymphomas
Type I IFN innate immune response to adenovirus-mediated IFN-γ gene transfer contributes to the regression of cutaneous lymphomas. Mirjana Urosevic, et al. J Clin Invest. 2007 Oct 1;117(10):2834-2846. PMC1964512, Figure 3

Each network is graphically displayed with genes/gene products as nodes (different shapes represent the functional classes of the gene products; see Node legend) and the biological relationships between the nodes as edges (lines). The length of an edge reflects the evidence in the literature supporting that node-to-node relationship. The intensity of the node color indicates the degree of up- (red) or downregulation (green) of the respective gene. IPA networks were generated as follows: Upon completed uploading of genes and corresponding fold-change expression values (done separately for Ad-IFN-γ and Ad-null differentially expressed genes), each gene identifier was mapped to its corresponding gene object in the IPA Knowledge Base (part of the IPA algorithm). Fold-change expression values were then used to identify genes whose expression was differentially regulated; these “focus genes” were overlaid onto a global molecular network contained in the IPA Knowledge Base. Networks of these focus genes were then algorithmically generated based on their connectivity and scored according to the number of focus genes within the network as well as according to the strength of their associations. We focused on IFNG- and IL-2–associated networks obtained after Ad-IFN-γ infection. To show the difference in genes expressed after infection with Ad-null, these networks were overlaid with Ad-null data. It is of note that the networks obtained after Ad-null infection lacked expression of several genes (white nodes) differentially regulated by Ad-IFN-γ.

Text mining of the figure suggests these Homo sapiens genes: SP100, OAS2, NCR3, CCL2, STAT1, NMI, CXCL10, UBD, CCRL2, LGALS9, IFNA1, RORA, FGF9, CCL20, IRF7, PLSCR1, AIM2, MNDA, RSAD2, SP110, CCKAR, GAS2, OAS1, SNAP23, CASP4, CXCL9, CORT, SOCS2, XCL1, CCL22, DBP
